Regulon: RhiR regulon
Species: Rhizobium etli CFN 42
Database: RegPrecise 3
Biological process: Rhamnogalacturonides utilization
Effector: Rhamogalacturonate oligosaccharides
Regulator family: LacI
Regulator locus tag: RHE_PF00288
Regulog: RhiR - Rhizobiales
Regulator type: Transcription factor
Size: 7 genes in 2 operons
Method: comparative genomics reconstruction; positions are relative to the first gene's start codon

Regulated operons:
- rhiL. Sites: GCATGAAAATCTTTTCATTC at -171 (score 5.9); TGATGAAAATGTTTTCATGG at -30 (score 6.2). Genes: rhiL (RHE_PF00297): Putatuve rhamnogalacturonides ABC transporter, substrate-binding protein.
- rhiX-rhiN-pgl-rhiK-rhiG-rhiF. Sites: CCATGAAAACATTTTCATCA at -214 (score 6.2); GAATGAAAAGATTTTCATGC at -73 (score 5.9). Genes: rhiX (RHE_PF00296): hypothetical protein; rhiN (RHE_PF00295): Rhamnogalacturonyl hydrolase (EC 3.2.1.172); pgl (RHE_PF00294): Polygalacturonase (EC 3.2.1.15); rhiK (RHE_PF00293): Putatuve rhamnogalacturonides ABC transporter, ATP-binding protein; rhiG (RHE_PF00292): Putatuve rhamnogalacturonides ABC transporter, permease component 2; rhiF (RHE_PF00291): Putatuve rhamnogalacturonides ABC transporter, permease component 1.
